MNXR160319: Omega-6 desaturase (18:2(9Z,12Z)/18:2(9Z,12Z)) (PC sn-1)

Reaction: Phosphatidylcholine(18:1(9Z)/18:2(9Z,12Z)) (MNXM1093766) + 2 NADH (MNXM10) + 2 Ferricytochrome b5 (MNXM726596) + O2 (MNXM735438) = Phosphatidylcholine(18:2(9Z,12Z)/18:2(9Z,12Z)) (MNXM1093777) + 2 Ferrocytochrome b5 (MNXM726614) + 2 NAD(+) (MNXM8) + 2 H2O (WATER)
Not balanced or not checked.

The same reaction in each source database:
- BiGG PCD12DS_LNA_LNA_sn1_c (Omega-6 desaturase (18:2(9Z,12Z)/18:2(9Z,12Z)) (PC sn-1)): 2 H2O H2O + 2 Nicotinamide adenine dinucleotide + 2 Ferrocytochrome b5 + Phosphatidylcholine(18:2(9Z,12Z)/18:2(9Z,12Z)) = 2 Nicotinamide adenine dinucleotide - reduced + O2 O2 + 2 Ferricytochrome b5 + Phosphatidylcholine(18:1(9Z)/18:2(9Z,12Z))
